TFAP4 (transcription factor AP-4)
Homo sapiens, PhosphoSitePlus regulatory sites

Protein type: DNA-binding; Transcription factor
UniProt: Q01664

Modified sites with a known effect (1):
- S139 phosphorylation: DKDEGIGsPDIWEDE | function: protein degradation; molecular association, regulation; intracellular localization | process: cell cycle regulation | protein binding: BTRC (induced) | PMID 24500709
